Progesterone
Macaca, Comparative Toxicogenomics Database, MeSH D011374

Progesterone affects the expression of protein:
- PRL (PMID 3964786)

Progesterone results in increased expression of protein:
- PRL (PMID 3346359)

Interactions in context:
- Clomiphene inhibits the reaction [Progesterone results in increased expression of PRL protein] (PMID 3346359)
